Regulog: HrcA - Comamonadaceae
Species: Comamonadaceae
Database: RegPrecise 3
Biological process: Heat shock response
Effector: Heat shock
Regulator family: HrcA
Regulator type: Transcription factor
Regulation mode: repressor
Genomes: Acidovorax sp. JS42 (3 genes); Polaromonas sp. JS666 (3 genes); Rhodoferax ferrireducens DSM 15236 (3 genes); Polaromonas naphthalenivorans CJ2 (3 genes); Verminephrobacter eiseniae EF01-2 (3 genes); Leptothrix cholodnii SP-6 (3 genes); Acidovorax avenae subsp. citrulli AAC00-1 (3 genes); Delftia acidovorans SPH-1 (3 genes); Comamonas testosteroni KF-1 (3 genes); Methylibium petroleiphilum PM1 (3 genes); Variovorax paradoxus S110 (3 genes)
Most common sites: TTAGCACTCTCTCCAATGGAGTGCTAA, TTAGCACTCGAAACAGATGAGTGCTAA, TTAGCACTCGATGGTATTGAGTGCTAA, TTAGCACTCGTAAGAGTTGAGTGCTAA, TTAGCACTCTCTCTCATAGAGTGCTAA, TTAGCACTCGATGAGGTGGAGTGCTAA

Regulated gene orthologs, most conserved first:
- rpoH (Heat shock response RNA polymerase sigma factor RpoH (Sigma 32)): 11 of 11 genomes (Ajs_3522, Bpro_1256, Rfer_1692, Pnap_0889, Veis_4476, Lcho_3542, Aave_3894, Daci_1694, CtesDRAFT_2864, Mpe_A3171, Vapar_4379)
- groS (Heat shock protein 60 family co-chaperone GroES): 11 of 11 genomes (Ajs_0700, Bpro_0760, Rfer_1132, Pnap_0658, Veis_2566, Lcho_0482, Aave_0946, Daci_5660, CtesDRAFT_4575, Mpe_A0427, Vapar_1119)
- groL (Heat shock protein 60 family chaperone GroEL): 11 of 11 genomes (Ajs_0699, Bpro_0759, Rfer_1131, Pnap_0657, Veis_2567, Lcho_0483, Aave_0945, Daci_5661, CtesDRAFT_4574, Mpe_A0428, Vapar_1118)
